UDP-3-O-acyl-N-acetylglucosamine deacetylase (UDP-3-O-[3-hydroxymyristoyl] N-acetylglucosamine deacetylase, lpxC, UniProt P0A725)

Organism: Escherichia coli K-12
EC: 3.5.1.-

Function
Involved in UDP-3-O-[3-hydroxymyristoyl] N-acetylglucosamine deacetylase activity. The key enzyme in the biosynthesis of lipid A, a phosphorylated glycolipid that anchors the lipopolysaccharide to the outer membrane of the cell. Degraded by FtsH; when the activity of FtsH is reduced too much lipid A and not enough phospholipids are made (both pathways use the same precursor), which is lethal.

Reactions catalysed
UDP-3-O-[(3R)-3-hydroxymyristoyl]-N-acetyl-α-D-glucosamine + Water => Acetic acid + UDP-3-O-(3-hydroxymyristoyl)-α-D-glucosamine

Reactions it takes part in
UDP-3-O-acyl-N-acetylglucosamine deacetylase => UDP-3-O-acyl-N-acetylglucosamine deacetylase